1,25-dihydroxyvitamin D(3) 24-hydroxylase, mitochondrial (gene CYP24A1, UniProt Q07973, HMDBP01801, locus 20q13); also called 24-OHase, Cytochrome P450 24A1, Cytochrome P450-CC24, Vitamin D(3) 24-hydroxylase

Organism: Homo sapiens
EC: 1.14.15.16
Location: Mitochondrion
General function: Involved in monooxygenase activity
Specific function: Has a role in maintaining calcium homeostasis. Catalyzes the NADPH-dependent 24-hydroxylation of calcidiol (25-hydroxyvitamin D(3)) and calcitriol (1-alpha,25-dihydroxyvitamin D(3)). The enzyme can perform up to 6 rounds of hydroxylation of calcitriol leading to calcitroic acid. It also shows 23-hydroxylating activity leading to 1-alpha,25-dihydroxyvitamin D(3)-26,23-lactone as end product.
Domains: p450 (PF00067)

Reactions:
reaction R09515 (experimental data)
reaction R09516 (experimental data)

Pathways:
Steroid biosynthesis (map00100)

Associated metabolites:
Calcium; Heme; NADP; NADPH; Ergocalciferol (PMID 16516540, 15574355, 15764712, 16816472, 11686044); Vitamin D3; Calcitriol; Calcidiol (PMID 19934256); Ercalcitriol; Paricalcitol (PMID 15733015); Calcipotriol (PMID 16886668); Oxygen; 24-Hydroxycalcitriol; Water; (24R)-24,25-Dihydroxycalciol; Hydrogen Ion; Secalciferol

Gene Ontology:
Biological process: xenobiotic metabolic process; vitamin D receptor signaling pathway; vitamin D catabolic process; osteoblast differentiation
Cellular component: mitochondrial inner membrane
Function: cation binding; transition metal ion binding; oxidoreductase activity; catalytic activity; metal ion binding; ion binding; heme binding; monooxygenase activity; electron carrier activity; binding; iron ion binding
Molecular function: iron ion binding; heme binding; 1-alpha,25-dihydroxyvitamin D3 24-hydroxylase activity; 25-hydroxycholecalciferol-24-hydroxylase activity; electron carrier activity
Process: metabolic process; oxidation reduction

References:
PMID 11780052, PMID 8506296, PMID 7632726, PMID 8266831, PMID 15574355